Organism: Neisseria meningitidis serogroup C (strain 053442)

Sub-pathway: (R)-lactate from methylglyoxal
Step 2 of 2: Hydroxyacylglutathione hydrolase, gene gloB (NMCC_0208), UniProt A9M0M3, EC 3.1.2.6
  an S-(2-hydroxyacyl)glutathione + H2O = a 2-hydroxy carboxylate + glutathione + H(+) [RHEA:21864]
  Cofactors: Zn(2+)
  Function: Thiolesterase that catalyzes the hydrolysis of S-D-lactoyl-glutathione to form glutathione and D-lactic acid.
  Evidence for the pathway: by sequence model

Pathway: methylglyoxal degradation (secondary metabolite metabolism) in Neisseria meningitidis serogroup C (strain 053442).
